Pathway figure: Proposed Mechanistic Pathway of Gemcitabine-Induced Follicular Cystitis
Paper: Persistent follicular cystitis following intravesical gemcitabine: a case series and literature review. Qiquan Wu, et al. BMC Cancer. 2026;26(NA). PMC13217657, F7
Text mining of the figure suggests these Homo sapiens genes: CASR, IL6, IL1A, IL1B, CXCL8

Caption: Proposed Mechanistic Pathway of Gemcitabine-Induced Follicular Cystitis. Intravesical instillation of gemcitabine induces urothelial cell damage and apoptosis, triggering release of inflammatory mediators including cytokines and chemokines. These signals recruit immune cells such as lymphocytes, macrophages, and dendritic cells to the bladder mucosa. Persistent immune activation drives the formation of lymphoid follicles containing B-cell aggregates and T-cell zones within the lamina propria, culminating in chronic FC
